MNXR207185: reaction in the MetaNetX namespace

Reaction: L-lysine [side 1] + L-citrulline [side 2] = L-lysine [side 2] + L-citrulline [side 1]
Mass and charge balanced. Transport between compartments.
Compounds:
- L-lysine (MNXM1364268; chebi:32551), C6H15N2O2, charge 1, SMILES [NH3+]CCCC[C@H]([NH3+])C(=O)[O-]
- L-citrulline (MNXM1582139; vmhM:citr_L), C6H13N3O3, charge 0, SMILES NC(=O)NCCC[C@H]([NH3+])C(=O)[O-]

The same reaction in each source database:
- VMH r1666: L-lysine [extracellular] + L-citrulline [cytosol] => L-lysine [cytosol] + L-citrulline [extracellular]
